A KEGG ortholog group

Name of this ortholog: protein AroM
KEGG ortholog K14591
Symbol: aroM

[Genes in model organisms]
  Escherichia coli K-12 MG1655: aroM
